Reaction: Iridodial <-> Iridotrial (SABIO-RK)
Pathways: Monoterpenoid biosynthesis; Ubiquinone and other terpenoid-quinone biosynthesis
KEGG Reaction: R05089